# Nitazoxanide (USAN/INN)
KEGG drug D02486
Also called: Alinia (TN)

Properties
  Formula: C12H9N3O5S
  Exact mass: 307.0263
  Mol weight: 307.28

Efficacy
  Antiprotozoal

Diseases
  Diarrhea caused by Giardia lamblia
  Diarrhea caused by Cryptosporidium parvum

Classification
  Anatomical Therapeutic Chemical (ATC) classification > P ANTIPARASITIC PRODUCTS, INSECTICIDES AND REPELLENTS > P01 ANTIPROTOZOALS > P01A AGENTS AGAINST AMOEBIASIS AND OTHER PROTOZOAL DISEASES > P01AX Other agents against amoebiasis and other protozoal diseases > P01AX11 Nitazoxanide
  USP drug classification > Antiparasitics > Antiprotozoals > Nitazoxanide
  Antimicrobials > Antiparasitics > Agents against Amebiasis and other antiprotozoals > Others
  New drug approvals in the USA [br08319.html] > New molecular entities and new therapeutic biological products
  New drug approvals in the USA, Europe and Japan [br08328.html] > Approval dates by FDA, EMA and PMDA

Comment
  Treatment of Cryptosporidium parvum and Giardia lamblia
  Salicylanilide derivative
  ATC code: P01AX11
  Product: D02486<US>

Cross-references
  CAS: 55981-09-4
  PubChem: 17396665
  ChEBI: 189884
  PDB-CCD: NTI[PDBj]
  LigandBox: D02486
  J-GLOBAL: J126.294G
